Pathway figure: Hemoglobin levels under hypoxic stress
Paper: Unraveling the Mystery of Hemoglobin in Hypoxia-Accelerated Neurodegenerative Diseases. Zhengming Tian, et al. Biomolecules. 2025 Sep;15(9). PMC12467280, F2

Caption: Regulation of hemoglobin levels under hypoxic stress. (A) Hypoxia promotes the increased activity of 2,3-DPG isomerase in red blood cells, inducing the production of the glycolytic byproduct 2,3-DPG. Elevated levels of 2,3-DPG adjust the affinity of hemoglobin for oxygen, thereby increasing the levels of P50 and enhancing oxygen release to peripheral hypoxic tissues. This mechanism helps to prevent hypoxia-induced tissue inflammation and damage. (B) Hypoxia promotes the nuclear translocation of HIF-α, which then binds with HIF-β to mediate the transcription of downstream genes such as EPO. The increased expression of EPO binds to its receptor, EPOR, subsequently inducing hemoglobin expression and promoting the proliferation and differentiation of erythroid precursor cells. 2,3-DPG: 2,3-diphosphoglycerate, DPGM: phosphoglycerate mutase, HIF-α: hypoxia-inducible factor subunit α, HIF-β: hypoxia-inducible factor subunit β, EPO: erythropoietin, EPOR: erythropoietin receptor, EPC: erythroid precursor cell. “↑”: hypoxia promotion pathway, “↓”: hypoxia inhibition pathway
